Ortholog: FXYD domain containing ion transport regulator 4
KEGG ortholog K13359
Symbol: FXYD4, CHIF

Pathways
Aldosterone-regulated sodium reabsorption (map04960)

Functional classification
KEGG Orthology (KO) > Brite Hierarchies > Protein families: signaling and cellular processes > Transporters
Transporters > Other transporters > Pores ion channels

Genes in model organisms
Homo sapiens (human): FXYD4
Mus musculus (house mouse): Fxyd4
Rattus norvegicus (rat): Fxyd4

Cross-references
GO: 0005267 0017080
TC: 1.A.27.1.4

References
Attali B et al. A corticosteroid-induced gene expressing an "IsK-like" K+ channel activity in Xenopus oocytes. Proc Natl Acad Sci U S A 92:6092-6 (1995) PMID:7597086
